EC 2.3.1.48: histone acetyltransferase (BRENDA) (part 12 of 26)

IC50:
- 10, 25, 50 microM inhibit FLAG-tagged recombinant PCAF in vitro with an IC50 beyond 50 microM with purified human HeLa core histone as substrate; Homo sapiens [Ravindra 2009]
- Hep-G2 hepatocarcinoma cells: with 5 microM plumbagin 50% reduction of histone H3 acetylation, with 25 microM 90% reduction, significant overall acetylation status of histones, prominent reduction in H3 and H4, immunofluorescence analysis (anti-acetylated histone H3 polyclonal antibodies) of HeLa cells (treated with deacetylase inhibitors to induce histone acetylation) confirm the inhibitory effect of plumbagin with 5 microM inhibitor, with 25 microM almost complete reduction in acetylation level; Homo sapiens [Ravindra 2009]
- significant decrease of histone acetylation in plumbagin treated mouse liver in vivo 6 h after intraperitoneal injection of 25 mg plumbagin/kg body mass; Mus musculus [Ravindra 2009]
- 0.000002 mM for WM-1119 (pH and temperature not specified in the publication); Mus musculus [Leaver 2019]
- 0.0000026 mM for A-485 (pH and temperature not specified in the publication); Homo sapiens [Fiorentino 2018]
- 0.000005 mM for N'-(2-fluorobenzene-1-sulfonyl)-3-methoxy-5-(pyridin-2-yl)benzohydrazide (pH and temperature not specified in the publication); Homo sapiens [Priebbenow 2020]
- 0.0000055 mM for N'-(3-chloro-5-(furan-2-yl)benzoyl)-2-fluorobenzenesulfonohydrazide (pH and temperature not specified in the publication); Homo sapiens [Priebbenow 2020]
- 0.000006 mM for 2-fluoro-N'-(3-(pyridin-2-yl)benzoyl)benzenesulfonohydrazide (pH and temperature not specified in the publication); Homo sapiens [Priebbenow 2020]
- 0.0000063 mM for 2-fluoro-N'-(3-fluoro-5-(pyridin-2-yl)benzoyl)benzenesulfonohydrazide (pH and temperature not specified in the publication); Homo sapiens [Priebbenow 2020]
- 0.000007 mM for 2-fluoro-N'-(3-methyl-5-(3-methyl-1H-pyrazol-1-yl)benzoyl)benzenesulfonohydrazide (pH and temperature not specified in the publication); Homo sapiens [Priebbenow 2020]
- 0.000008 mM for N'-(2-fluorobenzene-1-sulfonyl)-3-methyl-5-(pyridin-2-yl)benzohydrazide (pH and temperature not specified in the publication); Homo sapiens [Priebbenow 2020]
- 0.000008 mM for N'-(4-fluoro-5-methyl-[1,1'-biphenyl]-3-carbonyl)-benzenesulfonohydrazide (in the presence of 0.0004 mM acetyl-CoA, pH and temperature not specified in the publication); Mus musculus [Leaver 2019]
- 0.000008 mM for WM-8014 (pH and temperature not specified in the publication); Mus musculus [Leaver 2019]
- 0.000009 mM for 2-fluoro-N'-(3-fluoro-5-(2H-1,2,3-triazol-2-yl)benzoyl)benzenesulfonohydrazide (pH and temperature not specified in the publication); Homo sapiens [Priebbenow 2020]
- 0.000009 mM for N'-(2-fluorobenzene-1-sulfonyl)-3-methyl-5-(pyrimidin-2-yl)benzohydrazide (pH and temperature not specified in the publication); Homo sapiens [Priebbenow 2020]
- 0.0000094 mM for 3-fluoro-N'-(2-fluorobenzene-1-sulfonyl)-5-(furan-2-yl)benzohydrazide (pH and temperature not specified in the publication); Homo sapiens [Priebbenow 2020]
- 0.0000098 mM for A-485 (pH and temperature not specified in the publication); Homo sapiens [Fiorentino 2018]
- 0.00001 mM for N'-(5-chloro-4-fluoro-[1,1'-biphenyl]-3-carbonyl)-benzenesulfonohydrazide (in the presence of 0.0004 mM acetyl-CoA, pH and temperature not specified in the publication); Mus musculus [Leaver 2019]
- 0.000011 mM for N'-(2-fluorobenzene-1-sulfonyl)-3-(furan-2-yl)-5-methylbenzohydrazide (pH and temperature not specified in the publication); Homo sapiens [Priebbenow 2020]
- 0.000011 mM for NK13650A (pH and temperature not specified in the publication); Homo sapiens [Fiorentino 2018]
- 0.000013 mM for 2-fluoro-N'-(3-methoxy-5-(1H-pyrazol-1-yl)benzoyl)-benzenesulfonohydrazide (pH and temperature not specified in the publication); Homo sapiens [Priebbenow 2020]
- 0.000013 mM for 2-fluoro-N'-(3-methyl-5-(5-methyl-1H-pyrazol-1-yl)benzoyl)benzenesulfonohydrazide (pH and temperature not specified in the publication); Homo sapiens [Priebbenow 2020]
- 0.000014 mM for 2-fluoro-N'-(3-(thiophen-3-yl)benzoyl)benzenesulfonohydrazide (pH and temperature not specified in the publication); Homo sapiens [Priebbenow 2020]
- 0.000014 mM for 2-fluoro-N'-(3-methyl-5-(4-methyl-1H-pyrazol-1-yl)benzoyl)benzenesulfonohydrazide (pH and temperature not specified in the publication); Homo sapiens [Priebbenow 2020]
- 0.000014 mM for 3-fluoro-N'-(2-fluorobenzene-1-sulfonyl)-5-(pyrimidin-2-yl)benzohydrazide (pH and temperature not specified in the publication); Homo sapiens [Priebbenow 2020]
- 0.000015 mM for N'-(2,6-difluorobenzene-1-sulfonyl)-3-methyl-5-[(propan-2-yl)oxy]benzohydrazide (pH and temperature not specified in the publication); Homo sapiens [Priebbenow 2020]
- 0.000016 mM for N'-(3-(allyloxy)-5-methylbenzoyl)-2-fluorobenzenesulfonohydrazide (pH and temperature not specified in the publication); Homo sapiens [Priebbenow 2020]
- 0.000016 mM for N'-(3-ethoxy-5-methylbenzoyl)-2-fluorobenzenesulfonohydrazide (pH and temperature not specified in the publication); Homo sapiens [Priebbenow 2020]
- 0.000017 mM for 2-fluoro-N'-(3-isobutoxybenzoyl)benzenesulfonohydrazide (pH and temperature not specified in the publication); Homo sapiens [Priebbenow 2020]
- 0.000017 mM for N'-(2-fluoro-3-methyl-5-((2-methylallyl)oxy)benzoyl)benzenesulfonohydrazide (pH and temperature not specified in the publication); Homo sapiens [Priebbenow 2020]
- 0.000017 mM for N'-(4-fluoro-[1,1'-biphenyl]-3-carbonyl)-benzenesulfonohydrazide (in the presence of 0.0004 mM acetyl-CoA, pH and temperature not specified in the publication); Mus musculus [Leaver 2019]
- 0.000018 mM for 2-fluoro-N'-(3-(3-methyl-1H-pyrazol-1-yl)benzoyl)benzenesulfonohydrazide (pH and temperature not specified in the publication); Homo sapiens [Priebbenow 2020]
- 0.000018 mM for 2-fluoro-N'-(3-methyl-5-(2H-1,2,3-triazol-2-yl)benzoyl)benzenesulfonohydrazide (pH and temperature not specified in the publication); Homo sapiens [Priebbenow 2020]
- 0.00002 mM for 2-fluoro-N'-(3-(furan-2-yl)benzoyl)benzenesulfonohydrazide (pH and temperature not specified in the publication); Homo sapiens [Priebbenow 2020]
- 0.00002 mM for N'-(3-(allyloxy)-5-fluorobenzoyl)-2-fluorobenzenesulfonohydrazide (pH and temperature not specified in the publication); Homo sapiens [Priebbenow 2020]
- 0.000022 mM for NK13650B (pH and temperature not specified in the publication); Homo sapiens [Fiorentino 2018]
- 0.000023 mM for 2-fluoro-N'-(3-fluoro-5-(3-methyl-1H-pyrazol-1-yl)benzoyl)benzenesulfonohydrazide (pH and temperature not specified in the publication); Homo sapiens [Priebbenow 2020]
- 0.000023 mM for 3-fluoro-N'-(2-fluorobenzene-1-sulfonyl)-5-(1H-pyrazol-1-yl)benzohydrazide (pH and temperature not specified in the publication); Homo sapiens [Priebbenow 2020]
- 0.000023 mM for [histone H4]-L-lysine12-CoA (at pH 8.0 and 30°C); Homo sapiens [Ngo 2019]
- 0.000024 mM for 2-fluoro-N'-(3-methoxy-5-(pyrimidin-2-yl)benzoyl)-benzenesulfonohydrazide (pH and temperature not specified in the publication); Homo sapiens [Priebbenow 2020]
- 0.000024 mM for N'-(3-(ethoxymethyl)-5-methylbenzoyl)-2-fluorobenzenesulfonohydrazide (pH and temperature not specified in the publication); Homo sapiens [Priebbenow 2020]
- 0.000024 mM for N'-(3-chloro-5-(thiophen-2-yl)benzoyl)-2-fluorobenzenesulfonohydrazide (pH and temperature not specified in the publication); Homo sapiens [Priebbenow 2020]
- 0.000025 mM for 2-fluoro-N'-(3-(thiophen-2-yl)benzoyl)benzenesulfonohydrazide (pH and temperature not specified in the publication); Homo sapiens [Priebbenow 2020]
- 0.000026 mM for 2-fluoro-N'-(3-fluoro-5-(1H-pyrazol-1-yl)benzoyl)-5-hydroxybenzenesulfonohydrazide (pH and temperature not specified in the publication); Homo sapiens [Priebbenow 2020]
- 0.000027 mM for 2-fluoro-N'-(3-methyl-5-(1H-pyrazol-1-yl)benzoyl)benzenesulfonohydrazide (pH and temperature not specified in the publication); Homo sapiens [Priebbenow 2020]
- 0.000027 mM for N'-(3-cyclopropoxy-5-methylbenzoyl)-2-fluorobenzenesulfonohydrazide (pH and temperature not specified in the publication); Homo sapiens [Priebbenow 2020]
- 0.000029 mM for 2-fluoro-N'-(3-(4-fluoro-1H-pyrazol-1-yl)-5-methylbenzoyl)benzenesulfonohydrazide (pH and temperature not specified in the publication); Homo sapiens [Priebbenow 2020]
- 0.000029 mM for N'-(5-(ethoxymethyl)-2-fluoro-3-methylbenzoyl)benzenesulfonohydrazide (pH and temperature not specified in the publication); Homo sapiens [Priebbenow 2020]
- 0.000031 mM for 2-fluoro-N'-(3-fluoro-5-(5-methyl-1H-pyrazol-1-yl)benzoyl)benzenesulfonohydrazide (pH and temperature not specified in the publication); Homo sapiens [Priebbenow 2020]
- 0.000032 mM for 2-fluoro-N'-(3-fluoro-5-(4-methyl-1H-pyrazol-1-yl)benzoyl)benzenesulfonohydrazide (pH and temperature not specified in the publication); Homo sapiens [Priebbenow 2020]
- 0.000038 mM for N-(2-fluoro-3-methyl-5-(2H-1,2,3-triazol-2-yl)benzoyl)benzenesulfonohydrazide (pH and temperature not specified in the publication); Homo sapiens [Priebbenow 2020]
- 0.000043 mM for N'-(3-(1H-pyrazol-1-yl)benzoyl)-2-fluorobenzenesulfonohydrazide (pH and temperature not specified in the publication); Homo sapiens [Priebbenow 2020]
- 0.000043 mM for N'-(3-chloro-2-fluorobenzoyl)naphthalene-2-sulfonohydrazide (in the presence of 0.0004 mM acetyl-CoA, pH and temperature not specified in the publication); Mus musculus [Leaver 2019]
- 0.000044 mM for 2-fluoro-N'-(2-fluoro-5-methyl-3-(pyridin-2-yl)benzoyl)benzenesulfonohydrazide (pH and temperature not specified in the publication); Homo sapiens [Priebbenow 2020]
- 0.000052 mM for N'-(2-fluoro-5-(4-fluoro-1H-pyrazol-1-yl)-3-methylbenzoyl)benzenesulfonohydrazide (pH and temperature not specified in the publication); Homo sapiens [Priebbenow 2020]
- 0.000052 mM for N-(2-fluoro-3-methyl-5-propoxybenzoyl)benzenesulfonohydrazide (pH and temperature not specified in the publication); Homo sapiens [Priebbenow 2020]
- 0.000054 mM for N'-(2-fluorobenzene-1-sulfonyl)-3-(pyrimidin-2-yl)benzohydrazide (pH and temperature not specified in the publication); Homo sapiens [Priebbenow 2020]
- 0.000054 mM for N'-(5-(cyclopropylmethoxy)-2-fluoro-3-methylbenzoyl)benzenesulfonohydrazide (pH and temperature not specified in the publication); Homo sapiens [Priebbenow 2020]
- 0.00006 mM for 2-fluoro-N'-(3-iodobenzoyl)benzenesulfonohydrazide (pH and temperature not specified in the publication); Homo sapiens [Priebbenow 2020]
- 0.000061 mM for N'-(2,6-difluorobenzene-1-sulfonyl)-3-fluoro-5-[(propan-2-yl)oxy]benzohydrazide (pH and temperature not specified in the publication); Homo sapiens [Priebbenow 2020]
- 0.000061 mM for N'-(5-(allyloxy)-2-fluoro-3-methylbenzoyl)benzenesulfonohydrazide (pH and temperature not specified in the publication); Homo sapiens [Priebbenow 2020]
- 0.000062 mM for 2-fluoro-N'-(2-fluoro-5-methyl-3-(1H-pyrazol-1-yl)benzoyl)benzenesulfonohydrazide (pH and temperature not specified in the publication); Homo sapiens [Priebbenow 2020]
- 0.000062 mM for N'-(2-fluoro-5-isopropoxybenzoyl)benzenesulfonohydrazide (pH and temperature not specified in the publication); Homo sapiens [Priebbenow 2020]
- 0.000062 mM for N'-(3-ethyl-2-fluorobenzoyl)naphthalene-2-sulfonohydrazide (in the presence of 0.0004 mM acetyl-CoA, pH and temperature not specified in the publication); Mus musculus [Leaver 2019]
- 0.000062 mM for N'-(ethoxy-2-fluoro-3-methylbenzoyl)benzenesulfonohydrazide (pH and temperature not specified in the publication); Homo sapiens [Priebbenow 2020]
- 0.000063 mM for N'-(2-fluoro-5-isopropoxy-3-methylbenzoyl)benzenesulfonohydrazide (pH and temperature not specified in the publication); Homo sapiens [Priebbenow 2020]
- 0.000065 mM for N'-(2-fluoro-3-methyl-5-(3-methyl-1H-pyrazol-1-yl)benzoyl)benzenesulfonohydrazide (pH and temperature not specified in the publication); Homo sapiens [Priebbenow 2020]
- 0.000067 mM for N'-(benzenesulfonyl)-2-fluoro-3-methyl-5-(pyrimidin-2-yl)benzohydrazide (pH and temperature not specified in the publication); Homo sapiens [Priebbenow 2020]
- 0.00007 mM for N'-(5-(allyloxy)-2-fluorobenzoyl)benzenesulfonohydrazide (pH and temperature not specified in the publication); Homo sapiens [Priebbenow 2020]
- 0.00007 mM for peptide conjugate Boc-C5-CoA (pH and temperature not specified in the publication); Homo sapiens [Fiorentino 2018]
- 0.000072 mM for N'-(2,6-difluorobenzene-1-sulfonyl)-3-fluoro-5-propoxybenzohydrazide (pH and temperature not specified in the publication); Homo sapiens [Priebbenow 2020]
- 0.000073 mM for 2-fluoro-5-methoxy-N'-(3-methyl-5-(1H-pyrazol-1-yl)benzoyl)benzenesulfonohydrazide (pH and temperature not specified in the publication); Homo sapiens [Priebbenow 2020]
- 0.000073 mM for N'-(benzenesulfonyl)-2-fluoro-3-methyl-5-(pyridin-2-yl)benzohydrazide (pH and temperature not specified in the publication); Homo sapiens [Priebbenow 2020]
- 0.000074 mM for N'-(5-ethoxy-2-fluoro-3-methylbenzoyl)-2-fluorobenzenesulfonohydrazide (pH and temperature not specified in the publication); Homo sapiens [Priebbenow 2020]
- 0.000077 mM for N'-(2-fluoro-3-(trifluoromethyl)benzoyl)naphthalene-2-sulfonohydrazide (in the presence of 0.0004 mM acetyl-CoA, pH and temperature not specified in the publication); Mus musculus [Leaver 2019]
- 0.000078 mM for N'-(2-fluoro-3-methyl-5-(1H-pyrazol-1-yl)benzoyl)benzenesulfonohydrazide (pH and temperature not specified in the publication); Homo sapiens [Priebbenow 2020]
- 0.00008 mM for N'-(2-fluoro-5-(furan-2-yl)-3-methylbenzoyl)benzenesulfonohydrazide (pH and temperature not specified in the publication); Homo sapiens [Priebbenow 2020]
- 0.000081 mM for N'-(2-fluoro-5-propoxybenzoyl)benzenesulfonohydrazide (pH and temperature not specified in the publication); Homo sapiens [Priebbenow 2020]
- 0.000082 mM for N'-(5-ethoxy-2-fluoro-3-methylbenzoyl)naphthalene-2-sulfonohydrazide (pH and temperature not specified in the publication); Homo sapiens [Priebbenow 2020]
- 0.000083 mM for [histone H4]-L-lysine5-CoA (at pH 8.0 and 30°C); Homo sapiens [Ngo 2019]
- 0.000084 mM for N'-(2-fluoro-3-methyl-5-(4-methyl-1H-pyrazol-1-yl)benzoyl)benzenesulfonohydrazide (pH and temperature not specified in the publication); Homo sapiens [Priebbenow 2020]
- 0.000087 mM for N'-(2-fluoro-3-methyl-5-(5-methyl-1H-pyrazol-1-yl)benzoyl)benzenesulfonohydrazide (pH and temperature not specified in the publication); Homo sapiens [Priebbenow 2020]
- 0.00009 mM for N'-(2-fluoro-5-(pyridin-2-yl)benzoyl)benzenesulfonohydrazide (pH and temperature not specified in the publication); Homo sapiens [Priebbenow 2020]
- 0.00009 mM for N'-(3-(cyclopropylmethoxy)-5-methylbenzoyl)-2-fluorobenzenesulfonohydrazide (pH and temperature not specified in the publication); Homo sapiens [Priebbenow 2020]
- 0.000091 mM for N'-(3-(cyclopropylmethoxy)-5-fluorobenzoyl)-2-fluorobenzenesulfonohydrazide (pH and temperature not specified in the publication); Homo sapiens [Priebbenow 2020]
- 0.000094 mM for 2-fluoro-N'-(3-propylbenzoyl)benzenesulfonohydrazide (pH and temperature not specified in the publication); Homo sapiens [Priebbenow 2020]
- 0.000096 mM for 2-fluoro-5-methyl-N'-(3-methyl-5-(1H-pyrazol-1-yl)benzoyl)benzenesulfonohydrazide (pH and temperature not specified in the publication); Homo sapiens [Priebbenow 2020]
- 0.000096 mM for N'-(2-fluoro-3-methyl-5-(2H-1,2,3-triazol-2-yl)benzoyl)-naphthalene-2-sulfonohydrazide (pH and temperature not specified in the publication); Homo sapiens [Priebbenow 2020]
- 0.0001 mM for 2-fluoro-N'-(3-fluoro-5-(1H-pyrazol-1-yl)benzoyl)-5-methoxybenzenesulfonohydrazide (pH and temperature not specified in the publication); Homo sapiens [Priebbenow 2020]
- 0.0001 mM for Lys-CoA (autoacetylation IC50: 100 nM, below); Homo sapiens [Karanam 2006]
- 0.0001 mM for N'-(3-fluoro-5-(pyridin-2-yl)benzoyl)benzenesulfonohydrazide (pH and temperature not specified in the publication); Homo sapiens [Priebbenow 2020]
- 0.00011 mM for 2-fluoro-6-methoxy-N'-(3-methyl-5-(1H-pyrazol-1-yl)benzoyl)benzenesulfonohydrazide (pH and temperature not specified in the publication); Homo sapiens [Priebbenow 2020]
- 0.00011 mM for N'-(2,6-difluorobenzene-1-sulfonyl)-3-methoxy-5-[(propan-2-yl)oxy]benzohydrazide (pH and temperature not specified in the publication); Homo sapiens [Priebbenow 2020]
- 0.00011 mM for N'-(2-fluorobenzene-1-sulfonyl)-3-(furan-2-yl)-5-methoxybenzohydrazide (pH and temperature not specified in the publication); Homo sapiens [Priebbenow 2020]
- 0.00011 mM for N'-(3-(cyclopropylmethoxy)-5-fluorobenzoyl)-2-fluorobenzenesulfonohydrazide (pH and temperature not specified in the publication); Homo sapiens [Priebbenow 2020]
- 0.00011 mM for N'-(3-chloro-5-(furan-2-yl)benzoyl)benzenesulfonohydrazide (pH and temperature not specified in the publication); Homo sapiens [Priebbenow 2020]
- 0.00011 mM for N'-(3-ethoxy-5-fluorobenzoyl)-2-fluorobenzenesulfonohydrazide (pH and temperature not specified in the publication); Homo sapiens [Priebbenow 2020]
- 0.00012 mM for 2-fluoro-4-methyl-N'-(3-methyl-5-(1H-pyrazol-1-yl)benzoyl)benzenesulfonohydrazide (pH and temperature not specified in the publication); Homo sapiens [Priebbenow 2020]
- 0.00012 mM for N'-(2-fluoro-3-methylbenzoyl)naphthalene-2-sulfonohydrazide (in the presence of 0.0004 mM acetyl-CoA, pH and temperature not specified in the publication); Mus musculus [Leaver 2019]
- 0.00012 mM for N'-(2-fluoro-5-(furan-2-yl)benzoyl)benzenesulfonohydrazide (pH and temperature not specified in the publication); Homo sapiens [Priebbenow 2020]
- 0.00012 mM for N'-(3-ethoxy-5-methylbenzoyl)-2-fluoro-5-methylbenzenesulfonohydrazide (pH and temperature not specified in the publication); Homo sapiens [Priebbenow 2020]
- 0.00012 mM for N'-(3-propoxybenzoyl)naphthalene-2-sulfonohydrazide (pH and temperature not specified in the publication); Homo sapiens [Priebbenow 2020]
- 0.00012 mM for N'-(benzenesulfonyl)-2-fluoro-5-[(prop-2-yn-1-yl)oxy]benzohydrazide (pH and temperature not specified in the publication); Homo sapiens [Priebbenow 2020]
- 0.00013 mM for N'-(2,3-difluorobenzoyl)naphthalene-2-sulfonohydrazide (in the presence of 0.0004 mM acetyl-CoA, pH and temperature not specified in the publication); Mus musculus [Leaver 2019]
- 0.00013 mM for N'-(3-(furan-2-yl)-5-methylbenzoyl)benzenesulfonohydrazide (pH and temperature not specified in the publication); Homo sapiens [Priebbenow 2020]
- 0.00013 mM for N'-(3-chloro-2-fluorobenzoyl)benzenesulfonohydrazide (in the presence of 0.0004 mM acetyl-CoA, pH and temperature not specified in the publication); Mus musculus [Leaver 2019]
- 0.00013 mM for N'-(3-ethoxy-5-methylbenzoyl)-2,4-difluorobenzenesulfonohydrazide (pH and temperature not specified in the publication); Homo sapiens [Priebbenow 2020]
- 0.00013 mM for N'-(3-ethoxy-5-methylbenzoyl)-2,6-difluorobenzenesulfonohydrazide (pH and temperature not specified in the publication); Homo sapiens [Priebbenow 2020]
- 0.00014 mM for N'-(2-fluoro-5-(1H-pyrazol-1-yl)benzoyl)benzenesulfonohydrazide (pH and temperature not specified in the publication); Homo sapiens [Priebbenow 2020]
- 0.00014 mM for N'-(3-(pyridin-2-yl)benzoyl)benzenesulfonohydrazide (pH and temperature not specified in the publication); Homo sapiens [Priebbenow 2020]
- 0.00014 mM for N'-(3-fluoro-5-(furan-2-yl)benzoyl)benzenesulfonohydrazide (pH and temperature not specified in the publication); Homo sapiens [Priebbenow 2020]
- 0.00014 mM for N'-([1,1'-biphenyl]-3-carbonyl)-2-fluorobenzenesulfonohydrazide (pH and temperature not specified in the publication); Homo sapiens [Priebbenow 2020]
- 0.00014 mM for N'-(benzenesulfonyl)-2-fluoro-5-(pyrimidin-2-yl)benzohydrazide (pH and temperature not specified in the publication); Homo sapiens [Priebbenow 2020]
- 0.00016 mM for 4-(3-cyclopropyl-4-((5-(4,5-dimethyl-2-(trifluoromethyl)phenyl)thiophen- 2-yl)methylene)-5-oxo-4,5-dihydro-1H-pyrazol-1-yl)benzoic acid (at pH 8.0 and 25°C); Homo sapiens [Liu 2019b]
- 0.00016 mM for N'-(2-fluoro-5-(3-methyl-1H-pyrazol-1-yl)benzoyl)benzenesulfonohydrazide (pH and temperature not specified in the publication); Homo sapiens [Priebbenow 2020]
- 0.00016 mM for N'-(3-(thiazol-2-yl)benzoyl)benzenesulfonohydrazide (pH and temperature not specified in the publication); Homo sapiens [Priebbenow 2020]
- 0.00016 mM for N'-(3-(thiophen-2-yl)benzoyl)benzenesulfonohydrazide (in the presence of 0.0004 mM acetyl-CoA, pH and temperature not specified in the publication); Mus musculus [Leaver 2019]
- 0.00016 mM for N'-(3-ethoxy-5-methoxybenzoyl)-2-fluorobenzenesulfonohydrazide (pH and temperature not specified in the publication); Homo sapiens [Priebbenow 2020]
- 0.00016 mM for N'-(3-ethoxy-5-methylbenzoyl)-2-fluoro-3-methylbenzenesulfonohydrazide (pH and temperature not specified in the publication); Homo sapiens [Priebbenow 2020]
- 0.00017 mM for N'-(3-ethoxy-5-methylbenzoyl)-2,3-difluorobenzenesulfonohydrazide (pH and temperature not specified in the publication); Homo sapiens [Priebbenow 2020]
- 0.00017 mM for N'-(3-ethoxy-5-methylbenzoyl)-2,5-difluorobenzenesulfonohydrazide (pH and temperature not specified in the publication); Homo sapiens [Priebbenow 2020]
- 0.00018 mM for 2,4-difluoro-N'-(3-methyl-5-(1H-pyrazol-1-yl)benzoyl)benzenesulfonohydrazide (pH and temperature not specified in the publication); Homo sapiens [Priebbenow 2020]
- 0.00018 mM for 2,6-difluoro-N'-(3-methyl-5-(1H-pyrazol-1-yl)benzoyl)benzenesulfonohydrazide (pH and temperature not specified in the publication); Homo sapiens [Priebbenow 2020]
- 0.00018 mM for N'-(3-(3,5-dimethyl-1H-pyrazol-1-yl)benzoyl)-2-fluorobenzenesulfonohydrazide (pH and temperature not specified in the publication); Homo sapiens [Priebbenow 2020]
- 0.00018 mM for N'-(3-bromobenzoyl)-2-fluorobenzenesulfonohydrazide (pH and temperature not specified in the publication); Homo sapiens [Priebbenow 2020]
- 0.00018 mM for N'-(3-ethoxy-5-methylbenzoyl)-2-fluoro-4-methylbenzenesulfonohydrazide (pH and temperature not specified in the publication); Homo sapiens [Priebbenow 2020]
- 0.00019 mM for 4-(4-((5-(4,5-dimethyl-2-nitrophenyl)furan-2-yl)methylene)-3-ethyl-5-oxo-4,5-dihydro-1H-pyrazol-1-yl)benzoic acid (at pH 8.0 and 25°C); Homo sapiens [Liu 2019b]
- 0.00019 mM for N'-(5-ethoxy-2-fluorobenzoyl)benzenesulfonohydrazide (pH and temperature not specified in the publication); Homo sapiens [Priebbenow 2020]
- 0.0002 mM for 4-(3-cyclopropyl-4-((5-(4,5-dimethyl-2-nitrophenyl)furan-2-yl)methylene)-5-oxo-4,5-dihydro-1H-pyrazol-1-yl)benzoic acid (at pH 8.0 and 25°C); Homo sapiens [Liu 2019b]
- 0.000203 mM for 2-fluoro-N'-(3-methoxy-5-(3-methyl-1H-pyrazol-1-yl)benzoyl)benzenesulfonohydrazide (pH and temperature not specified in the publication); Homo sapiens [Priebbenow 2020]
- 0.00022 mM for N'-(2-fluoro-5-(4-methyl-1H-pyrazol-1-yl)benzoyl)benzenesulfonohydrazide (pH and temperature not specified in the publication); Homo sapiens [Priebbenow 2020]
- 0.00022 mM for N'-(3-ethylbenzoyl)-2-fluorobenzenesulfonohydrazide (pH and temperature not specified in the publication); Homo sapiens [Priebbenow 2020]
- 0.00023 mM for 2,3-difluoro-N'-(3-methyl-5-(1H-pyrazol-1-yl)benzoyl)benzenesulfonohydrazide (pH and temperature not specified in the publication); Homo sapiens [Priebbenow 2020]
- 0.00023 mM for 2-fluoro-5-hydroxy-N'-(3-methyl-5-(1H-pyrazol-1-yl)benzoyl)benzenesulfonohydrazide (pH and temperature not specified in the publication); Homo sapiens [Priebbenow 2020]
- 0.00023 mM for 4-(4-((5-(4,5-dimethyl-2-nitrophenyl)furan-2-yl)methylene)-3-methyl-5-oxo-4,5-dihydro-1H-pyrazol-1-yl)benzoic acid (at pH 8.0 and 37°C); Homo sapiens [Liu 2019b]
- 0.00023 mM for 4-(4-((5-(4,5-dimethyl-2-nitrophenyl)thiophen-2-yl)methylene)-3-methyl-5-oxo-4,5-dihydro-1H-pyrazol-1-yl)benzoic acid (at pH 8.0 and 25°C); Homo sapiens [Liu 2019b]
- 0.00023 mM for N'-(2-fluoro-3-methylbenzoyl)benzenesulfonohydrazide (in the presence of 0.0004 mM acetyl-CoA, pH and temperature not specified in the publication); Mus musculus [Leaver 2019]
- 0.00023 mM for N'-(2-fluorobenzene-1-sulfonyl)-3-(naphthalen-2-yl)benzohydrazide (pH and temperature not specified in the publication); Homo sapiens [Priebbenow 2020]
- 0.00023 mM for N'-(benzenesulfonyl)-3-methyl-5-(pyrimidin-2-yl)benzohydrazide (pH and temperature not specified in the publication); Homo sapiens [Priebbenow 2020]
- 0.00024 mM for N'-(3-isobutoxybenzoyl)benzenesulfonohydrazide (pH and temperature not specified in the publication); Homo sapiens [Priebbenow 2020]
- 0.00025 mM for Lys-CoA-Tat (IC50: 250 nM, recombinant enzyme, complete inhibition of acetylation of the promyelotic leukemia zinc finger gene); Homo sapiens [Guidez 2005]
- 0.00027 mM for 2-fluoro-N'-(3-fluoro-5-(1H-pyrazol-1-yl)benzoyl)-3-methoxybenzenesulfonohydrazide (pH and temperature not specified in the publication); Homo sapiens [Priebbenow 2020]
- 0.00027 mM for 2-fluoro-N'-(3-fluoro-5-(pyridin-2-yl)benzoyl)-3-hydroxybenzenesulfonohydrazide (pH and temperature not specified in the publication); Homo sapiens [Priebbenow 2020]
- 0.00027 mM for N'-( 2-fluoro-[1,1'- biphenyl]-3-carbonyl)-benzenesulfonohydrazide (in the presence of 0.0004 mM acetyl-CoA, pH and temperature not specified in the publication); Mus musculus [Leaver 2019]
- 0.00027 mM for N'-(3-(thiazol-4-yl)benzoyl)benzenesulfonohydrazide (pH and temperature not specified in the publication); Homo sapiens [Priebbenow 2020]
- 0.00027 mM for N'-(3-ethoxybenzoyl)-2-fluoro-5-methoxybenzenesulfonohydrazide (pH and temperature not specified in the publication); Homo sapiens [Priebbenow 2020]
- 0.00028 mM for Ac-ARTKQTARK(me)3STGGK(Sme)APRKQL (pH 8.0, 30°C, catalytic subunit); Human immunodeficiency virus 1 [Yang 2014]
- 0.00029 mM for 4-(4-((5-(4,5-dimethyl-2-(trifluoromethyl)phenyl)furan-2-yl)methylene)-3-methyl-5-oxo-4,5-dihydro-1H-pyrazol-1-yl)benzoic acid (at pH 8.0 and 25°C); Homo sapiens [Liu 2019b]
- 0.00029 mM for N'-([1,1'-biphenyl]-3-carbonyl)benzenesulfonohydrazide (in the presence of 0.0004 mM acetyl-CoA, pH and temperature not specified in the publication); Mus musculus [Leaver 2019]
- 0.0003 mM for 2-fluoro-N'-(3-(4-methyl-1H-pyrazol-1-yl)benzoyl)benzenesulfonohydrazide (pH and temperature not specified in the publication); Homo sapiens [Priebbenow 2020]
- 0.0003 mM for peptide conjugate H3-CoA-20 (pH and temperature not specified in the publication); Homo sapiens [Fiorentino 2018]
- 0.00031-0.00042 mM for Lys-CoA (IC50: 310-420 nM); Homo sapiens [Stimson 2005]
- 0.00033 mM for Ac-ARTK(me)QTARK(me)3STGGK(CoA)APRKQL (pH 8.0, 30°C, catalytic subunit); Human immunodeficiency virus 1 [Yang 2014]
- 0.00033 mM for N'-(3-isopropoxybenzoyl)benzenesulfonohydrazide (pH and temperature not specified in the publication); Homo sapiens [Priebbenow 2020]
- 0.00034 mM for 2-fluoro-N'-(3-(4-fluoro-1H-pyrazol-1-yl)benzoyl)benzenesulfonohydrazide (pH and temperature not specified in the publication); Homo sapiens [Priebbenow 2020]
- 0.00034 mM for N'-(2-fluoro-5-(2H-1,2,3-triazol-2-yl)benzoyl)benzenesulfonohydrazide (pH and temperature not specified in the publication); Homo sapiens [Priebbenow 2020]
- 0.00035 mM for 2-fluoro-N'-(3-fluoro-5-(1H-pyrazol-1-yl)benzoyl)-4-methoxybenzenesulfonohydrazide (pH and temperature not specified in the publication); Homo sapiens [Priebbenow 2020]
- 0.00035 mM for Ac-ARTKQTARKSTGGK(Br)APRKQL (pH 8.0, 30°C, catalytic subunit); Human immunodeficiency virus 1 [Yang 2014]
- 0.00037 mM for N'-(3-ethoxybenzoyl)benzenesulfonohydrazide (pH and temperature not specified in the publication); Homo sapiens [Priebbenow 2020]
- 0.00038 mM for 2-fluoro-N'-(3-methylbenzoyl)benzenesulfonohydrazide (pH and temperature not specified in the publication); Homo sapiens [Priebbenow 2020]
- 0.00038 mM for N'-(3-propoxybenzoyl)benzenesulfonohydrazide (pH and temperature not specified in the publication); Homo sapiens [Priebbenow 2020]
- 0.00039 mM for 2-fluoro-3-methyl-N'-(3-methyl-5-(1H-pyrazol-1-yl)benzoyl)benzenesulfonohydrazide (pH and temperature not specified in the publication); Homo sapiens [Priebbenow 2020]
- 0.00039 mM for N'-(2-fluoro-3-(trifluoromethyl)benzoyl)-benzenesulfonohydrazide (in the presence of 0.0004 mM acetyl-CoA, pH and temperature not specified in the publication); Mus musculus [Leaver 2019]
- 0.00039 mM for N'-(3-methoxy-5-(pyridin-2-yl)benzoyl)benzenesulfonohydrazide (pH and temperature not specified in the publication); Homo sapiens [Priebbenow 2020]
- 0.0004 mM for N'-(3-fluoro-5-propoxybenzoyl)benzenesulfonohydrazide (pH and temperature not specified in the publication); Homo sapiens [Priebbenow 2020]
- 0.00043 mM for N'-(3-fluoro-5-(3-methyl-1H-pyrazol-1-yl)benzoyl)benzenesulfonohydrazide (pH and temperature not specified in the publication); Homo sapiens [Priebbenow 2020]
- 0.00044 mM for N'-(3-(cyclopentyloxy)benzoyl)benzenesulfonohydrazide (pH and temperature not specified in the publication); Homo sapiens [Priebbenow 2020]
- 0.00044 mM for N'-(3-fluoro-5-(1H-pyrazol-1-yl)benzoyl)benzenesulfonohydrazide (pH and temperature not specified in the publication); Homo sapiens [Priebbenow 2020]
- 0.00045 mM for N'-(benzenesulfonyl)-3-fluoro-5-(pyrimidin-2-yl)benzohydrazide (pH and temperature not specified in the publication); Homo sapiens [Priebbenow 2020]
- 0.00046 mM for N'-[(4-bromophenyl)sulfonyl]-2-fluorobenzohydrazide (in the presence of 0.0004 mM acetyl-CoA, pH and temperature not specified in the publication); Mus musculus [Leaver 2019]
- 0.00047 mM for (4-(4-((5-(4,5-dimethyl-2-nitrophenyl)furan-2-yl)methylene)-3-methyl-5-oxo-4,5-dihydro-1H-pyrazol-1-yl)phenyl)phosphonic acid (at pH 8.0 and 25°C); Homo sapiens [Liu 2019b]
- 0.00048 mM for N'-(3-(furan-2-yl)-5-methoxybenzoyl)benzenesulfonohydrazide (pH and temperature not specified in the publication); Homo sapiens [Priebbenow 2020]
- 0.00049 mM for 3-amino-N'-(2-fluorobenzoyl)benzenesulfonohydrazide (in the presence of 0.0004 mM acetyl-CoA, pH and temperature not specified in the publication); Mus musculus [Leaver 2019]
- 0.00049 mM for N'-(2-fluoro-3-methoxybenzoyl)benzenesulfonohydrazide (in the presence of 0.0004 mM acetyl-CoA, pH and temperature not specified in the publication); Mus musculus [Leaver 2019]
- 0.00049 mM for N'-(3-(1,2,4-oxadiazol-3-yl)benzoyl)-2-fluorobenzenesulfonohydrazide (pH and temperature not specified in the publication); Homo sapiens [Priebbenow 2020]
- 0.0005 mM for Lys-CoA (pH and temperature not specified in the publication); Homo sapiens [Fiorentino 2018]
- 0.00052 mM for 3-chloro-N'-(naphthalen-2-ylsulfonyl)benzohydrazide (in the presence of 0.0004 mM acetyl-CoA, pH and temperature not specified in the publication); Mus musculus [Leaver 2019]
- 0.00053 mM for 2-fluoro-3-hydroxy-N'-(3-methyl-5-(1H-pyrazol-1-yl)benzoyl)benzenesulfonohydrazide (pH and temperature not specified in the publication); Homo sapiens [Priebbenow 2020]
- 0.00053 mM for 5-bromo-N'-(3-ethoxybenzoyl)-2-fluorobenzenesulfonohydrazide (pH and temperature not specified in the publication); Homo sapiens [Priebbenow 2020]
- 0.00056 mM for 4-(3-methyl-4-((5-(2-nitrophenyl)furan-2-yl)methylene)-5-oxo-4,5-dihydro-1H-pyrazol-1-yl)benzoic acid (at pH 8.0 and 25°C); Homo sapiens [Liu 2019b]
- 0.00057 mM for N'-(3-ethoxybenzoyl)naphthalene-2-sulfonohydrazide (pH and temperature not specified in the publication); Homo sapiens [Priebbenow 2020]
- 0.00058 mM for 4-(3-methyl-5-oxo-4-((5-(3-oxo-2,3-dihydro-1H-inden-4-yl)furan-2-yl)methylene)-4,5-dihydro-1H-pyrazol-1-yl)benzoic acid (at pH 8.0 and 25°C); Homo sapiens [Liu 2019b]
- 0.00058 mM for N'-(3-ethyl-2-fluorobenzoyl)benzenesulfonohydrazide (in the presence of 0.0004 mM acetyl-CoA, pH and temperature not specified in the publication); Mus musculus [Leaver 2019]
- 0.0006 mM for N'-(3-(4-fluoro-1H-pyrazol-1-yl)-5-methylbenzoyl)benzenesulfonohydrazide (pH and temperature not specified in the publication); Homo sapiens [Priebbenow 2020]
- 0.00061 mM for N'-(3-(1H-pyrazol-1-yl)benzoyl)benzenesulfonohydrazide (pH and temperature not specified in the publication); Homo sapiens [Priebbenow 2020]
- 0.00062 mM for 2'-fluoro-N'-(phenylsulfonyl)biphenyl-3-carbohydrazide (in the presence of 0.0004 mM acetyl-CoA, pH and temperature not specified in the publication); Mus musculus [Leaver 2019]
- 0.00063 mM for N'-(3-(pyrimidin-2-yl)benzoyl)benzenesulfonohydrazide (pH and temperature not specified in the publication); Homo sapiens [Priebbenow 2020]
- 0.00067 mM for 2-(4-(2H-tetrazol-5-yl)phenyl)-4-((5-(4,5-dimethyl-2-nitrophenyl)furan-2-yl)methylene)-5-methyl-2,4-dihydro-3H-pyrazol-3-one (at pH 8.0 and 25°C); Homo sapiens [Liu 2019b]
- 0.00067 mM for N'-(benzenesulfonyl)-3-methoxy-5-(pyrimidin-2-yl)benzohydrazide (pH and temperature not specified in the publication); Homo sapiens [Priebbenow 2020]
- 0.00069 mM for N'-(3-methoxybenzoyl)naphthalene-2-sulfonohydrazide (pH and temperature not specified in the publication); Homo sapiens [Priebbenow 2020]
- 0.00072 mM for 2-(4-fluorophenyl)isothiazolo[5,4-b]pyridin-3(2H)-one (substrate histone H4 peptide, pH 7.5, 30°C); Homo sapiens [Furdas 2011]
- 0.00074 mM for N'-(2,3-difluorobenzoyl)benzenesulfonohydrazide (in the presence of 0.0004 mM acetyl-CoA, pH and temperature not specified in the publication); Mus musculus [Leaver 2019]
- 0.00079 mM for 3'-chloro-N'-(phenylsulfonyl)biphenyl-3-carbohydrazide (in the presence of 0.0004 mM acetyl-CoA, pH and temperature not specified in the publication); Mus musculus [Leaver 2019]
- 0.0008 mM for N'-(3-fluoro-5-(4-methyl-1H-pyrazol-1-yl)benzoyl)benzenesulfonohydrazide (pH and temperature not specified in the publication); Homo sapiens [Priebbenow 2020]
- 0.00086 mM for 4-(4-((2-(4,5-dimethyl-2-nitrophenyl)thiazol-5-yl)methylene)-3-methyl-5-oxo-4,5-dihydro-1H-pyrazol-1-yl)benzoic acid (at pH 8.0 and 25°C); Homo sapiens [Liu 2019b]
- 0.00088 mM for N'-([1,1'-biphenyl]-3-carbonyl)naphthalene-2-sulfonohydrazide (in the presence of 0.0004 mM acetyl-CoA, pH and temperature not specified in the publication); Mus musculus [Leaver 2019]
- 0.00091 mM for N'-(2-fluoro-5-methylbenzoyl)naphthalene-2-sulfonohydrazide (in the presence of 0.0004 mM acetyl-CoA, pH and temperature not specified in the publication); Mus musculus [Leaver 2019]
- 0.00097 mM for 2-fluoro-N'-(3-isopropylbenzoyl)benzenesulfonohydrazide (pH and temperature not specified in the publication); Homo sapiens [Priebbenow 2020]
- 0.001 mM for 2-fluoro-N'-(naphthalene-2-sulfonyl)benzohydrazide (pH and temperature not specified in the publication); Homo sapiens [Priebbenow 2020]
- 0.001 mM for CTX-0124143 (in the presence of 0.0004 mM acetyl-CoA, pH and temperature not specified in the publication); Mus musculus [Leaver 2019]
- 0.001 mM for N'-[(3-bromophenyl)sulfonyl]-2-fluorobenzohydrazide (in the presence of 0.0004 mM acetyl-CoA, pH and temperature not specified in the publication); Mus musculus [Leaver 2019]
- 0.0011 mM for Ac-ARTK(me)QTARKSTGGK(CoA)APRKQL (pH 8.0, 30°C, catalytic subunit); Human immunodeficiency virus 1 [Yang 2014]

References:
[Karanam 2006] Karanam, B.; Jiang, L.; Wang, L.; Kelleher, N.L.; Cole, P.A. Kinetic and mass spectrometric analysis of p300 histone acetyltransferase domain autoacetylation (2006), J. Biol. Chem., 281, 40292-40301.
[Stimson 2005] Stimson, L.; Rowlands, M.G.; Newbatt, Y.M.; Smith, N.F.; Raynaud, F.I.; Rogers, P.; Bavetsias, V.; Gorsuch, S.; Jarman, M.; Bannister, A.; Kouzarides, T.; McDonald, E.; Workman, P.; Aherne, G.W. Isothiazolones as inhibitors of PCAF and p300 histone acetyltransferase activity (2005), Mol. Cancer Ther., 4, 1521-1532.
[Guidez 2005] Guidez, F.; Howell, L.; Isalan, M.; Cebrat, M.; Alani, R.M.; Ivins, S.; Hormaeche, I.; McConnell, M.J.; Pierce, S.; Cole, P.A.; Licht, J.; Zelent, A. Histone acetyltransferase activity of p300 is required for transcriptional repression by the promyelocytic leukemia zinc finger protein (2005), Mol. Cell. Biol., 25, 5552-5566.
[Ravindra 2009] Ravindra, K.C.; Selvi, B.R.; Arif, M.; Reddy, B.A.; Thanuja, G.R.; Agrawal, S.; Pradhan, S.K.; Nagashayana, N.; Dasgupta, D.; Kundu, T.K. Inhibition of lysine acetyltransferase KAT3B/p300 activity by a naturally occurring hydroxynaphthoquinone, plumbagin (2009), J. Biol. Chem., 284, 24453-24464.
[Furdas 2011] Furdas, S.D.; Shekfeh, S.; Bissinger, E.M.; Wagner, J.M.; Schlimme, S.; Valkov, V.; Hendzel, M.; Jung, M.; Sippl, W. Synthesis and biological testing of novel pyridoisothiazolones as histone acetyltransferase inhibitors (2011), Bioorg. Med. Chem., 19, 3678-3689.
[Yang 2014] Yang, C.; Ngo, L.; Zheng, Y.G. Rational design of substrate-based multivalent inhibitors of the histone acetyltransferase Tip60 (2014), ChemMedChem, 9, 537-541.
[Ngo 2019] Ngo, L.; Brown, T.; Zheng, Y.G. Bisubstrate inhibitors to target histone acetyltransferase 1 (2019), Chem. Biol. Drug Des., 93, 865-873 .
[Liu 2019b] Liu, R.; Zhang, Z.; Yang, H.; Zhou, K.; Geng, M.; Zhou, W.; Zhang, M.; Huang, X.; Li, Y. Design, synthesis, and biological evaluation of a new class of histone acetyltransferase p300 inhibitors (2019), Eur. J. Med. Chem., 180, 171-190 .
[Fiorentino 2018] Fiorentino, F.; Mai, A.; Rotili, D. Lysine acetyltransferase inhibitors structure-activity relationships and potential therapeutic implications (2018), Future Med. Chem., 10, 1067-1091 .
[Leaver 2019] Leaver, D.; Cleary, B.; Nguyen, N.; Priebbenow, D.; Lagiakos, H.; Sanchez, J.; Xue, L.; Huang, F.; Sun, Y.; Mujumdar, P.; Mudududdla, R.; Varghese, S.; Teguh, S.; Charman, S.; White, K.; Katneni, K.; Cuellar, M.; Strasser, J.; Dahlin, J.; Walters, M. Discovery of benzoylsulfonohydrazides as potent inhibitors of the histone acetyltransferase KAT6A (2019), J. Med. Chem., 62, 7146-7159 .
[Priebbenow 2020] Priebbenow, D.L.; Leaver, D.J.; Nguyen, N.; Cleary, B.; Lagiakos, H.R.; Sanchez, J.; Xue, L.; Huang, F.; Sun, Y.; Mujumdar, P.; Mudududdla, R.; Varghese, S.; Teguh, S.; Charman, S.A.; White, K.L.; Shackleford, D.M.; Katneni, K.; Cuellar, M.; Strasser, J.M.; Dahlin, J.L.; Walters, M.A.; Street, I.P.; Monahan, B.J.; Jarman, K.E.; Jousset Sabroux, H.; Falk, H.; Chung, M.C.; Hermans, S.J.; Downer, N.L.; Parker, M.W.; Voss, A.K.; Thomas, T.; Baell, J.B. Discovery of acylsulfonohydrazide-derived inhibitors of the lysine acetyltransferase, KAT6A, as potent senescence-inducing anti-cancer agents (2020), J. Med. Chem., 63, 4655-4684 .